Organism: Mus musculus
Source: PhosphoSitePlus regulatory sites

Modified sites with a known effect (1):
- S347 phosphorylation: RRKSRQGsLVLEELK | function: intracellular localization | process: cell motility, altered | note: required for T cell trafficking to the lymph nodes; interaction with ezrin, radixin, moesin inhibits T cell migration | PMID 17638845; 21289089

Protein: Spn (sialophorin)
Protein type: Cell surface; Membrane protein, integral
UniProt: P15702
